Curated chemical-gene interactions, Comparative Toxicogenomics Database
Organism: Danio rerio

The compound results in increased expression of mRNA:
- cyp1a, cyp1b1, cyp1c2, gpx7 (PMID 23684558)

The compound results in increased expression of protein:
- cyp1a (PMID 23684558)

The compound results in decreased expression of mRNA:
- sod2 (PMID 23684558)

Effects on cell and tissue processes:
- [the compound affects larval development] which affects axis specification, in Body Regions (PMID 29094189)
- [the compound affects larval development] which affects brain development, in Body Regions (PMID 29094189)
- [the compound affects larval behavior] which affects chemosensory behavior (PMID 29094189)
- [the compound affects larval development] which affects circulatory system development, in Body Regions (PMID 29094189)
- the compound affects embryo development, in Embryo, Nonmammalian (PMID 29094189)
- [the compound affects larval development] which affects eye development, in Body Regions (PMID 29094189)
- the compound affects larval behavior (PMID 29094189)
- [the compound affects larval behavior] which affects optomotor response (PMID 29094189)
- the compound affects larval development, in Body Regions (PMID 29094189)
- the compound affects larval development, in Yolk Sac (PMID 29094189)
- the compound affects larval development, in Jaw (PMID 29094189)
- [the compound affects larval development] which affects otolith development, in Body Regions (PMID 29094189)
- [the compound affects larval development] which affects pectoral fin development, in Body Regions (PMID 29094189)
- [the compound affects larval development] which affects pericardium development, in Body Regions (PMID 29094189)
- [the compound affects larval development] which affects somite development, in Body Regions (PMID 29094189)
- [the compound affects larval development] which affects swimming behavior, in Body Regions (PMID 29094189)

Compound: xanthone (MeSH C009689)
